ALG5 (Homo sapiens): relations recorded in Recon X
Pathway Commons derived these pairs by rule from the database's reactions. Any PMIDs belong to those reactions, and may not test the pair.

ALG5 catalyses a step that follows the step catalysed by DHCR24 [PMID 7050120, 8280060, 10359825]; GALE [PMID 8280060, 9973283, 10359825, 10801319, 11117433, 15175331]; SLC35A3 [PMID 1730575, 3093474, 8280060, 10359825, 10393322, 15082721 and 2 more]; SLC35B4 [PMID 1730575, 3093474, 8280060, 10359825, 10393322, 15082721 and 2 more]; SLC35D2 [PMID 1730575, 3093474, 8280060, 10359825, 10393322, 15082721 and 2 more]; UGP2 [PMID 5348606, 5427280, 8280060, 8631325, 9119383, 10359825].
ALG5 catalyses a step that precedes the step catalysed by CMPK1 [PMID 8280060, 10359825, 10462544, 11912132]; NME1 [PMID 8280060, 9924799, 10359825]; NME2 [PMID 8280060, 9924799, 10359825]; NME3 [PMID 8280060, 10359825]; NME6 [PMID 8280060, 10359825]; RRM1 [PMID 8280060, 10359825, 14729598, 16376858]; RRM2 [PMID 8280060, 10359825, 14729598, 16376858]; SI [PMID 8280060, 10359825, 11945275].
ALG5 controls consumption of UDP-D-glucose(2-) [PMID 8280060, 10359825]; dolichyl phosphate(2-) [PMID 8280060, 10359825].
ALG5 controls production of UDP(3-) [PMID 8280060, 10359825]; dolichyl beta-D-glucosyl phosphate [PMID 8280060, 10359825].